hexabrominated diphenyl ether 153
Rattus norvegicus, Comparative Toxicogenomics Database, MeSH C517828

Hexabrominated diphenyl ether 153 results in increased expression of mRNA:
- Cyp1a1, Cyp2b1, Cyp3a23-3a1 (PMID 16107549)
- Capn2, Cdk5 (PMID 28559121)
- Casp3, Tp53 (PMID 29621559)
- Casp12 (PMID 31029751)

Hexabrominated diphenyl ether 153 results in decreased expression of mRNA:
- Bdnf, Gdnf, Ngf, Ntf3, Ntf4 (PMID 29621559)
- Tmem132a (PMID 31029751)

Hexabrominated diphenyl ether 153 results in decreased expression of protein:
- Bdnf, Gdnf, Ngf, Ntf3, Ntf4 (PMID 29621559)
- Tmem132a (PMID 31029751)

Hexabrominated diphenyl ether 153 results in decreased activity of protein:
- Ache, Chat (PMID 29621559)

Hexabrominated diphenyl ether 153 results in increased expression of protein:
- Capn2 (PMID 28559121)
- Tp53 (PMID 29621559)

Hexabrominated diphenyl ether 153 results in increased activity of protein:
- Casp3, Casp9 (PMID 29621559)

Hexabrominated diphenyl ether 153 results in increased cleavage of protein:
- Casp12 (PMID 31029751)

Hexabrominated diphenyl ether 153 affects the localization of protein:
- Cdk5 (PMID 28559121)

Interactions in context:
- Roscovitine inhibits the reaction [hexabrominated diphenyl ether 153 results in decreased activity of ACHE protein] (PMID 29621559)
- hexabrominated diphenyl ether 153 binds to and results in increased activity of AHR protein (PMID 16601080)
- hexabrominated diphenyl ether 153 inhibits the reaction [Tetrachlorodibenzodioxin results in increased activity of AHR protein] (PMID 16601081)
- hexabrominated diphenyl ether 153 affects the expression of and affects the activity of CDK5 protein (PMID 28559121)
- PD 150606 affects the reaction [hexabrominated diphenyl ether 153 affects the activity of CDK5 protein] (PMID 28559121)
- Roscovitine affects the reaction [hexabrominated diphenyl ether 153 affects the activity of CDK5 protein] (PMID 28559121)
- PD 150606 inhibits the reaction [hexabrominated diphenyl ether 153 results in decreased activity of CHAT protein] (PMID 29621559)
- Roscovitine inhibits the reaction [hexabrominated diphenyl ether 153 results in decreased activity of CHAT protein] (PMID 29621559)
- [hexabrominated diphenyl ether 153 co-treated with 2,2',4,4',5-brominated diphenyl ether co-treated with 2,2',4,4'-tetrabromodiphenyl ether] results in increased expression of CYP1A1 mRNA (PMID 16107549)
- hexabrominated diphenyl ether 153 inhibits the reaction [Tetrachlorodibenzodioxin results in increased activity of CYP1A1 protein] (PMID 15456928, 16601081)
- PD 150606 promotes the reaction [hexabrominated diphenyl ether 153 results in decreased expression of GDNF protein] (PMID 29621559)
- PD 150606 inhibits the reaction [hexabrominated diphenyl ether 153 results in decreased expression of NGF protein] (PMID 29621559)
- Roscovitine inhibits the reaction [hexabrominated diphenyl ether 153 results in decreased expression of NGF protein] (PMID 29621559)
- PD 150606 inhibits the reaction [hexabrominated diphenyl ether 153 results in decreased expression of NTF3 protein] (PMID 29621559)
- Roscovitine inhibits the reaction [hexabrominated diphenyl ether 153 results in decreased expression of NTF3 protein] (PMID 29621559)
- PD 150606 inhibits the reaction [hexabrominated diphenyl ether 153 results in decreased expression of NTF4 protein] (PMID 29621559)
- Roscovitine inhibits the reaction [hexabrominated diphenyl ether 153 results in decreased expression of NTF4 protein] (PMID 29621559)

Effects on cell and tissue processes:
- hexabrominated diphenyl ether 153 results in increased apoptotic process, in Brain, Neurons, Cells, Cultured (PMID 28559121, 29621559)
- hexabrominated diphenyl ether 153 results in increased apoptotic process, in Hippocampus (PMID 28559121)
- hexabrominated diphenyl ether 153 results in increased apoptotic process, in Cerebral Cortex (PMID 29621559)
- hexabrominated diphenyl ether 153 results in increased apoptotic process, in Cerebral Cortex, Hippocampus (PMID 31029751)
- PD 150606 inhibits the reaction [hexabrominated diphenyl ether 153 results in increased apoptotic process], in Brain, Neurons, Cells, Cultured (PMID 28559121, 29621559)
- Roscovitine inhibits the reaction [hexabrominated diphenyl ether 153 results in increased apoptotic process], in Brain, Neurons, Cells, Cultured (PMID 28559121, 29621559)
- hexabrominated diphenyl ether 153 results in decreased ATP biosynthetic process, in Liver, Mitochondria (PMID 29935161)
- hexabrominated diphenyl ether 153 results in decreased endoplasmic reticulum organization, in Cerebral Cortex, Hippocampus, Neurons (PMID 31029751)
- hexabrominated diphenyl ether 153 results in increased lactate dehydrogenase activity, in Hippocampus (PMID 28559121)
- hexabrominated diphenyl ether 153 results in increased lactate dehydrogenase activity, in Brain, Neurons, Cells, Cultured (PMID 28559121, 29621559)
- hexabrominated diphenyl ether 153 results in increased lactate dehydrogenase activity, in Cerebral Cortex (PMID 29621559)
- hexabrominated diphenyl ether 153 results in increased lactate dehydrogenase activity, in Cerebral Cortex, Hippocampus (PMID 31029751)
- hexabrominated diphenyl ether 153 results in increased lactate dehydrogenase activity, in Cerebral Cortex, Neurons, Cells, Cultured (PMID 31029751)
- PD 150606 inhibits the reaction [hexabrominated diphenyl ether 153 results in increased lactate dehydrogenase activity], in Brain, Neurons, Cells, Cultured (PMID 28559121, 29621559)
- Roscovitine inhibits the reaction [hexabrominated diphenyl ether 153 results in increased lactate dehydrogenase activity], in Brain, Neurons, Cells, Cultured (PMID 28559121, 29621559)
- hexabrominated diphenyl ether 153 results in increased neuron apoptotic process, in Cerebral Cortex, Neurons, Cells, Cultured (PMID 31029751)
- hexabrominated diphenyl ether 153 affects regulation of mitochondrial membrane potential, in Liver, Mitochondria (PMID 29935161)
- [[tribromodiphenyl ether 28 co-treated with 2,2',4,4'-tetrabromodiphenyl ether co-treated with 2,2',4,4',5-brominated diphenyl ether co-treated with pentabrominated diphenyl ether 100 co-treated with hexabrominated diphenyl ether 153 co-treated with hexabromodiphenyl ether 154 co-treated with decabromobiphenyl ether] affects regulation of thyroid hormone generation] which results in decreased abundance of Thyroxine, in Placenta (PMID 39626304)
- [[tribromodiphenyl ether 28 co-treated with 2,2',4,4'-tetrabromodiphenyl ether co-treated with 2,2',4,4',5-brominated diphenyl ether co-treated with pentabrominated diphenyl ether 100 co-treated with hexabrominated diphenyl ether 153 co-treated with hexabromodiphenyl ether 154 co-treated with decabromobiphenyl ether] affects regulation of thyroid hormone generation] which results in decreased abundance of Triiodothyronine, in Placenta (PMID 39626304)
